Organism: Ehrlichia chaffeensis (strain ATCC CRL-10679 / Arkansas)

Sub-pathway: (S)-dihydroorotate from bicarbonate
Step 2 of 3: Aspartate carbamoyltransferase catalytic subunit, gene pyrB (ECH_0621), UniProt Q2GGK2, EC 2.1.3.2
  carbamoyl phosphate + L-aspartate = N-carbamoyl-L-aspartate + phosphate + H(+) [RHEA:20013]
  Evidence for the pathway: by sequence model
Step 3 of 3: Dihydroorotase, gene pyrC (ECH_0373), UniProt Q2GH90, EC 3.5.2.3
  (S)-dihydroorotate + H2O = N-carbamoyl-L-aspartate + H(+) [RHEA:24296]
  Cofactors: Zn(2+)
  Function: Catalyzes the reversible cyclization of carbamoyl aspartate to dihydroorotate.
  Evidence for the pathway: by sequence model

Sub-pathway: UMP from orotate
Step 2 of 2: Orotidine 5'-phosphate decarboxylase, gene pyrF (ECH_0792), UniProt Q2GG43, EC 4.1.1.23
  orotidine 5'-phosphate + H(+) = UMP + CO2 [RHEA:11596]
  Function: Catalyzes the decarboxylation of orotidine 5'-monophosphate (OMP) to uridine 5'-monophosphate (UMP).
  Evidence for the pathway: by sequence model

Pathway: UMP biosynthesis via de novo pathway (pyrimidine metabolism) in Ehrlichia chaffeensis (strain ATCC CRL-10679 / Arkansas).
